Reaction: beta-D-glucose 6-phosphate = alpha-D-glucose 1-phosphate
Mass and charge balanced.
Compounds:
- beta-D-glucose 6-phosphate (MNXM1105856; chebi:58247), C6H11O9P, charge -2, SMILES O=P([O-])([O-])OC[C@H]1O[C@@H](O)[C@H](O)[C@@H](O)[C@@H]1O
- alpha-D-glucose 1-phosphate (MNXM1364214; chebi:58601), C6H11O9P, charge -2, SMILES O=P([O-])([O-])O[C@H]1O[C@H](CO)[C@@H](O)[C@H](O)[C@H]1O

The same reaction in each source database:
- ModelSEED: Glucose-1-phosphate = beta-D-Glucose 6-phosphate

Names: alpha-D-glucose 1,6-phosphomutase; R08639; phosphoglucomutase; phosphoglucomutase (alpha-D-glucose-1,6-bisphosphate-dependent)
EC numbers: 5.4.2.2 (phosphoglucomutase (alpha-D-glucose-1,6-bisphosphate-dependent))
Source identifiers: ModelSEED rxn12204
MetaNetX MNXR136808
